MNXR187328: reaction in the MetaNetX namespace

Reaction: 2-hydroxy-2-methylbutanenitrile + Flavin + 2 H2O = Reduced flavin + (1E,2S)-2-methylbutanal oxime + O2
Not balanced or not checked.
Compounds:
- 2-hydroxy-2-methylbutanenitrile (MNXM726886; chebi:60954), C5H9NO, charge 0, SMILES CCC(C)(O)C#N
- Flavin (MNXM729101; seedM:cpd11630), C12H9N4O2*, charge 0, SMILES [*]N1C2=CC(C)=C(C)C=C2N=C2C(=O)NC(=O)N=C21
- H2O (WATER; mnx:WATER), H2O, charge 0, SMILES [H]O[H]
- Reduced flavin (MNXM728242; seedM:cpd21035), C12H11N4O2*, charge 0, SMILES [*]N1C2=CC(C)=C(C)C=C2NC2C(=O)NC(=O)N=C21
- (1E,2S)-2-methylbutanal oxime (MNXM730034; chebi:134628), C5H11NO, charge 0, SMILES CC[C@H](C)/C=N/O
- O2 (MNXM735438; chebi:15379), O2, charge 0, SMILES O=O

The same reaction in each source database:
- ModelSEED rxn47207: O2 + Reduced flavin + (E)-2-methylbutanal oxime = 2 H2O + H+ + Flavin + 2-Hydroxy-2-methylbutyronitriles
